Pathway: pyrroloquinoline quinone biosynthesis
Organism: Pseudomonas aeruginosa (strain ATCC 15692 / DSM 22644 / CIP 104116 / JCM 14847 / LMG 12228 / 1C / PRS 101 / PAO1)

Class: Cofactor biosynthesis

Member: Coenzyme PQQ synthesis protein A, gene pqqA (PA1985), UniProt Q9ZAA0
  Function: Required for coenzyme pyrroloquinoline quinone (PQQ) biosynthesis. PQQ is probably formed by cross-linking a specific glutamate to a specific tyrosine residue and excising these residues from the peptide (By similarity).
Member: Coenzyme PQQ synthesis protein B, gene pqqB (PA1986), UniProt Q9I2C3
  Function: May be involved in the transport of PQQ or its precursor to the periplasm.
  Evidence for the pathway: by sequence model
Member: Pyrroloquinoline-quinone synthase, gene pqqC (PA1987), UniProt Q9I2C2, EC 1.3.3.11
  6-(2-amino-2-carboxyethyl)-7,8-dioxo-1,2,3,4,7,8-hexahydroquinoline-2,4-dicarboxylate + 3 O2 = pyrroloquinoline quinone + 2 H2O2 + 2 H2O + H(+) [RHEA:10692]
  Evidence for the pathway: by sequence model
Member: PqqA binding protein, gene pqqD (PA1988), UniProt Q9I2C1
  Function: Functions as a PqqA binding protein and presents PqqA to PqqE, in the pyrroloquinoline quinone (PQQ) biosynthetic pathway.
  Evidence for the pathway: by sequence model
Member: PqqA peptide cyclase, gene pqqE (PA1989), UniProt Q9I2C0, EC 1.21.98.4
  [PQQ precursor protein] + S-adenosyl-L-methionine = E-Y cross-linked-[PQQ precursor protein] + 5'-deoxyadenosine + L-methionine + H(+) [RHEA:56836]
  Cofactors: [4Fe-4S] cluster
  Evidence for the pathway: by sequence model
Member: Coenzyme PQQ synthesis protein F, gene pqqF (PA1973), UniProt Q9I2D2, EC 3.4.24.-
  Cofactors: Zn(2+)
  Function: Required for coenzyme pyrroloquinoline quinone (PQQ) biosynthesis. It is thought that this protein is a protease that cleaves peptides bond in a small peptide (gene pqqA), providing the glutamate and tyrosine residues which are necessary for the synthesis of PQQ (By similarity).
